Regulon: SiaR regulon
Species: Yersinia pestis KIM
Database: RegPrecise 3
Biological process: Sialic acid utilization
Effector: Glucosamine-6-phosphate
Regulator family: RpiR
Regulator locus tag: y1464
Regulog: SiaR - Enterobacteriales
Regulator type: Transcription factor
Regulation mode: repressor (activator)
Size: 7 genes in 3 operons
Method: comparative genomics reconstruction; positions are relative to the first gene's start codon

Regulated operons:
- nanE-nanA. Site: AATGGAGTTAAACTTCATT at -46 (score 5.9). Genes: nanE (y1459): N-acetylmannosamine-6-phosphate 2-epimerase (EC 5.1.3.9); nanA (y1458): N-acetylneuraminate lyase (EC 4.1.3.3).
- nanK-yhcH-y1463-siaR. Site: AAAGGAGTTTAACTCCAAA at -111 (score 5.4). Genes: nanK (y1461): N-acetylmannosamine kinase (EC 2.7.1.60); yhcH (y1462): Uncharacterized protein yhcH; y1463: hypothetical protein; siaR (y1464): Sialic acid utilization regulator, RpiR family.
- nanT. Site: AATGGAGTTTTACTCCTTT at -188 (score 5.5). Genes: nanT (y1465): Sialic acid transporter (permease) NanT.
